TSPAN17 (tetraspanin 17)
Signalling relations curated in SPIKE. Organism: Homo sapiens.

- Interacts with: HACD3 (Y2H) [PMID 17145710, 17353931]